Organism: Homo sapiens
Source: miRTarBase
Content: experimentally tested microRNA to target interactions; genes are those of the organism named

Weak evidence from HITS-CLIP, PMID 19536157 (16):
ADCY5, ADORA3, CD44, CDS2, CREB5, DHODH, HARS1, HLCS, LLPH, LRRC4, PPP3CC, RBM48, SEC31B, SLC43A1, TAL2, ZCCHC24

Weak evidence from HITS-CLIP, PMID 23313552 (5):
IER3IP1, ETV3, MIDEAS, NHSL2, GATAD2B

Weak evidence from HITS-CLIP, PMID 23706177 (2):
- AGO2 (argonaute RISC catalytic component 2)
- MBNL1 (muscleblind like splicing regulator 1)

Weak evidence from HITS-CLIP, PMID 23824327 (255):
EPHA4, AK2, TLNRD1, LHFPL2, CHCT1, CREBL2, NUDT3, LRRC55, ZNF747, A1CF, CLNK, SH3BP5L, CCRL2, ELP2, MRPS27, WDR3, ANKRD45, HOXA9, TNFSF15, CBS, CKAP2L, KLHL28, TCF7L2, POU2F1, RAB14,
PRSS38, MYLK4, PLCG1, PATJ, NPTX1, GNG12, PPP1CC, FOXO3, HLA-DRB1, ISM1, SYT6, BID, KLHL40, MEX3A, ZNF445, SAMD1, NFATC1, SLC22A6, NGDN, RESF1, TIMM8A, HCAR2, CHCHD5, BACH2, RAB11FIP4,
SEMA4G, VASP, PHF20L1, IKZF2, KLF8, OLA1, CHORDC1, JAG2, MFSD6, FAM167B, ANGPTL2, CYSLTR2, KLF2, MYO18A, NOX5, COA4, LINC00598, PRLR, LHX4, EIF2AK2, TMEM236, UEVLD, SERPINF2, DCAF7, PALM2AKAP2,
CCDC171, MARVELD1, CABP4, ATXN7, SPIB, ZNF623, PLAG1, MAFG, FAM9C, SAMD12, PANK3, CCR5, SLC1A1, ODF4, ATP6AP1L, SPNS1, TTC39B, SFT2D2, DNAJC30, JMY, XRRA1, AP5B1, STEAP4, FBXO31, FAM199X,
FCRL4, MACO1, SLC38A1, USP37, HLA-DRB5, B4GALNT3, ETF1, MYRF, SLC39A11, SRCAP, SMOC1, GALC, STRBP, RBMXL1, MKX, CEP97, SUCLG2, NLRP12, KNTC1, IFT38, TMEM167A, ONECUT3, BRD4, ZKSCAN4, UGT2B28,
FBXO44, ZSCAN22, GPR45, STC2, SLC39A9, SYAP1, PLAAT3, SLC27A2, SH2D4A, SULT1C4, PDF, BMPR1A, IPO11, TECPR2, ATP6AP2, SH3PXD2A, MUC4, ZNF398, CDH4, ENAH, WEE2, SP1, CCN4, TREM1, HRK,
BCL11B, IPCEF1, GP2, GALNT10, GALNT1, PALD1, SOD2, C6orf132, HCFC2, ADAM19, ZNF562, ANKFY1, INTS7, WNK3, PI4K2A, CD28, RBFOX1, SIX5, SOWAHC, PELO, ABCC12, ARFGEF3, MCTP1, ADCYAP1R1, SIGLEC10,
ZDHHC21, HTR1F, TGFB2, ALDH1A2, LIPG, SLC43A2, ZBTB20, WWC3, PRICKLE4, KRABD3, MYOCD, ZNF689, SIX1, POU2F3, DYM, SF3A3, ZBTB22, RSL1D1, ARSL, DENR, AFF4, PAIP2B, VN1R1, ZNF362, CHRDL1,
KCNMB4, BZW1, TIGAR, ZSCAN2, MICA, TIPE1, EPCIP, RPP40, ELAPOR2, CAPRIN1, ZWILCH, SLC16A5, WWC2, CACNG8, UNC13D, MAGEB4, ATXN1, AKAP13, SNAI2, FAXC, CD226, MRM3, AGO4, AP1S2, SAMD5,
SACK1F, BRSK2, SOX4, RBM23, B3GNT7, UFD1, KCTD11, KCNB1, STARD3NL, PTPRT, SOS2, TMEM156, HSPA5, PIGP, SH2B3, ZNF22, NUFIP2, FUT6, HNRNPA2B1, CDH8, DNAJC16, ENPP5, SMAD6, TRIM27, ABCB7,
BLOC1S5, MARCHF1, KMT2A, QTMAN, TMTC2

Weak evidence from HITS-CLIP, PMID 27418678 (1):
IL40

Weak evidence from HITS-CLIP, PMID 28735896 (2):
ADAMTS4, CHD5

Weak evidence from PAR-CLIP, PMID 20371350 (5):
- BMAL2 (basic helix-loop-helix ARNT like 2)
- FOXC1 (forkhead box C1)
- PHF13 (PHD finger protein 13)
- SRSF11 (serine and arginine rich splicing factor 11)
- VAV3 (vav guanine nucleotide exchange factor 3)

Weak evidence from PAR-CLIP, PMID 21572407 (5):
CDC23 HOXC8 MIER3 NUP37 RAB10

Weak evidence from PAR-CLIP, PMID 22012620 (8):
- CCDC43 (coiled-coil domain containing 43)
- LSAMP (limbic system associated membrane protein)
- SGTB (small glutamine rich tetratricopeptide repeat co-chaperone beta)
- TBPL2 (TATA-box binding protein like 2)
- TXNIP (thioredoxin interacting protein)
- WASF3 (WASP family member 3)
- ZBTB37 (zinc finger and BTB domain containing 37)
- ZFHX3 (zinc finger homeobox 3)

Weak evidence from PAR-CLIP, PMID 22100165 (3):
PURA SNX1 TSC22D2

Weak evidence from PAR-CLIP, PMID 22291592 (1):
- ZNF576 (zinc finger protein 576)

Weak evidence from PAR-CLIP, PMID 23446348 (6):
- DDX19B (DEAD-box helicase 19B)
- POU2F2 (POU class 2 homeobox 2)
- TPPP (tubulin polymerization promoting protein)
- KMT2D (lysine methyltransferase 2D)
- MTA3 (metastasis associated 1 family member 3)
- KCNK6 (potassium two pore domain channel subfamily K member 6)

Weak evidence from PAR-CLIP, PMID 23592263 (2):
- SGPL1 (sphingosine-1-phosphate lyase 1)
- PLCXD3 (phosphatidylinositol specific phospholipase C X domain containing 3)

Weak evidence from PAR-CLIP, PMID 26701625 (2):
- BCL9L (BCL9 like)
- ZFP36L1 (ZFP36 like 1 zinc finger CCCH-type)

Weak evidence from PAR-CLIP, PMID 27292025 (1):
- CADPS2 (calcium dependent secretion activator 2)

microRNA: hsa-miR-6832-3p
